A lipid-related gene of Arabidopsis thaliana (LIPID MAPS Proteome Database).

EC Number: 2.5.1.-
Summary: Encodes a protein with geranylgeranyl pyrophosphate synthase activity involved in isoprenoid biosynthesis. The enzyme appears to be targeted to the chloroplast in epidermal cells and guard cells of leaves, and in etioplasts in roots.
Catalytic Activity: (2E,6E)-farnesyl diphosphate + isopentenyl diphosphate = diphosphate + geranylgeranyl diphosphate.
Catalytic Activity: Dimethylallyl diphosphate + isopentenyl diphosphate = diphosphate + geranyl diphosphate.
Catalytic Activity: Geranyl diphosphate + isopentenyl diphosphate = diphosphate + (2E,6E)-farnesyl diphosphate.
Cofactor: Name=Mg(2+); Xref=ChEBI:CHEBI:18420; Evidence={ECO:0000250}; Note=Binds 3 Mg(2+) ions per subunit. {ECO:0000250};
Function: Catalyzes the trans-addition of the three molecules of IPP onto DMAPP to form geranylgeranyl pyrophosphate.
Pathway: Isoprenoid biosynthesis; farnesyl diphosphate biosynthesis; farnesyl diphosphate from geranyl diphosphate and isopentenyl diphosphate: step 1/1.
Pathway: Isoprenoid biosynthesis; geranyl diphosphate biosynthesis; geranyl diphosphate from dimethylallyl diphosphate and isopentenyl diphosphate: step 1/1.
Pathway: Isoprenoid biosynthesis; geranylgeranyl diphosphate biosynthesis; geranylgeranyl diphosphate from farnesyl diphosphate and isopentenyl diphosphate: step 1/1.
Similarity: Belongs to the FPP/GGPP synthase family. {ECO:0000305}.
Subcellular Location: Plastid, chloroplast {ECO:0000269 PubMed:10759500}.
Subunit: Monomer. {ECO:0000250}.
Tissue Specificity: Mainly expressed in roots. {ECO:0000269 PubMed:10759500}.
KEGG pathways: Biosynthesis of secondary metabolites; Metabolic pathways; Terpenoid backbone biosynthesis
GO function: dimethylallyltranstransferase activity (IEA); farnesyltranstransferase activity (IEA); geranyltranstransferase activity (IEA); metal ion binding (IEA)
GO process: carotenoid biosynthetic process (IEA); farnesyl diphosphate biosynthetic process (IEA); geranyl diphosphate biosynthetic process (IEA); geranylgeranyl diphosphate biosynthetic process (IEA)
GO component: chloroplast (IEA)
Domains: Isoprenoid synthase domain; Polyprenyl synthetase; Polyprenyl synthetase-related

Name of this entry: GGPS3, geranylgeranyl pyrophosphate synthase 3 (Arabidopsis thaliana).